MBNL1: innate immunity interactions
Curated in InnateDB. Organism: Homo sapiens.

AES interacts with MBNL1 (physical association). two hybrid, PMID 25416956